A drug

Properties
- Formula: C9H9NO3. C5H13NO
- Exact mass: 282.1580
- Mol weight: 282.34

Efficacy
- Immunomodulator

This drug is Dimepranol acedoben (USAN).
KEGG drug D03836

Comment
- Product (mixture): D01995<JP>

Cross-references
- CAS: 61990-51-0
- PubChem: 17397922
- LigandBox: D03836
- NIKKAJI: J310.998D
